# rsad2, radical S-adenosyl methionine domain containing 2 (Danio rerio)

Lipid-related gene in the LIPID MAPS Proteome Database (LMP012163). Gene ID 570456. UniProt Q5RH95.

Synonyms: vig1; zgc:112342; si:ch211-276e8.2
GO function: catalytic activity (IEA); iron-sulfur cluster binding (IEA)
GO process: defense response to virus (IEA)
GO component: endoplasmic reticulum membrane (IEA); lipid particle (IEA)
Domains: Aldolase-type TIM barrel; Elongator protein 3/MiaB/NifB; Radical SAM; Viperin